Ortholog: uncharacterized protein
KEGG ortholog K09730
